Nicotinate and nicotinamide metabolism in Streptomyces albus J1074
Subsystem of Salb-GEM, a genome-scale metabolic model of Streptomyces albus J1074. It holds 2 reactions and 1 gene.
The model file names no subsystems; reactions are grouped by the subsystem or pathway that their identifiers have in BiGG, VMH, KEGG or MetaCyc, so a group may be only a fragment of its pathway.

1. L-aspartate:NADP+ oxidoreductase (deaminating) (ASPO2y), EC 1.4.1.21
   L-Aspartate + NADP+ <=> H+ + Iminoaspartate + NADPH  (cytoplasm)
   Genes: XNR_0361
   Note: Additional reactions based on new genes from KEGG

2. L-aspartate:NAD+ oxidoreductase (deaminating) (ASPO2), EC 1.4.1.21
   L-Aspartate + NAD+ <=> H+ + Iminoaspartate + NADH  (cytoplasm)
   Genes: XNR_0361
   Note: Additional reactions based on new genes from KEGG